# Invertase 7 (SUC7, UniProt P07635); also called Beta-fructofuranosidase 7, Saccharase, Fragments

Organism: Saccharomyces cerevisiae S288C
EC: 3.2.1.26
Location: Cytoplasmic
General function: Involved in hydrolase activity, hydrolyzing O-glycosyl compounds
Specific function: Hydrolysis of terminal non-reducing beta-D- fructofuranoside residues in beta-D-fructofuranosides

## Pathways
Starch and sucrose metabolism (PW002481); Galactose metabolism (ec00052); Starch and sucrose metabolism (ec00500)

## Metabolites
D-Glucose; D-Fructose; water; Sucrose

## Gene Ontology
Function: hydrolase activity, hydrolyzing O-glycosyl compounds; catalytic activity; hydrolase activity; hydrolase activity, acting on glycosyl bonds
Process: metabolic process; primary metabolic process; carbohydrate metabolic process

## References
PMID 3900928